Lsm10 (MGI:MGI:2151045)
GO-CAM causal activity model. Organism: Mus musculus.

Annotated activities:
- Lsm10 has snRNA binding [PMID 11574479]
Other statements:
- Lsm10 (located in Cajal body) [PMID 11574479]
- Lsm10 (part of U7 snRNP) [PMID 11574479]